CDKAL1: innate immunity interactions
Curated in InnateDB. Organism: Homo sapiens.

SUZ12 interacts with CDKAL1 (physical association). anti bait coimmunoprecipitation, epithelial cell, prostate gland, PMID 24457600; affinity chromatography technology, PMID 24457600